Multidrug resistance-like ATP-binding protein mdlA (mdlA, b0448, UniProt P77265)

Organism: Escherichia coli K-12 MG1655
EC: 7.6.2.2
Location: Cell inner membrane; Multi-pass membrane protein
General function: Defense mechanisms
Specific function: ATP + H(2)O + xenobiotic(In) = ADP + phosphate + xenobiotic(Out)

Reactions
Adenosine triphosphate + Water + xenobiotic(In) => ADP + Inorganic phosphate + xenobiotic(Out)

Metabolites
Adenosine triphosphate; ADP; Inorganic phosphate; Water

Gene Ontology
Component: cell part; integral to membrane; intrinsic to membrane; membrane part
Function: active transmembrane transporter activity; adenyl nucleotide binding; adenyl ribonucleotide binding; ATP binding; ATPase activity; ATPase activity, coupled to transmembrane movement of substances; binding; catalytic activity; hydrolase activity; hydrolase activity, acting on acid anhydrides; hydrolase activity, acting on acid anhydrides, in phosphorus-containing anhydrides; nucleoside binding; nucleoside-triphosphatase activity; nucleotide binding; P-P-bond-hydrolysis-driven transmembrane transporter activity; primary active transmembrane transporter activity; purine nucleoside binding; pyrophosphatase activity; transmembrane transporter activity; transporter activity
Process: establishment of localization; transmembrane transport; transport

References
PMID 7904973, PMID 9278503, PMID 15919996, PMID 16738553